ACVR1/L1 (Activin A , Type I receptors (serine-threonine kinases))
Signalling relations curated in SPIKE. Organism: Homo sapiens.
Activins signal through a heteromeric complex of receptor serine kinases which include at least two type I ( I and IB) and two type II (II and IIB) receptors. These receptors are all transmembrane proteins, composed of a ligand-binding extracellular domain with cysteine-rich region, a transmembrane domain, and a cytoplasmic domain with predicted serine/threonine specificity. Type I receptors are essential for signaling; and type II receptors are required for binding ligands and for expression of type I receptors. Type I and II receptors form a stable complex after ligand binding, resulting in phosphorylation of type I receptors by type II receptors. This gene encodes activin A type I receptor which signals a particular transcriptional response in concert with activin type II receptors.

- Complex with members: ACVRL1, ACVR1